Transport, ER membrane in Yarrowia lipolytica CLIB122
Subsystem of OptFlux repository model iYali4, a genome-scale metabolic model of Yarrowia lipolytica CLIB122. It holds 54 reactions.

1. laurate transport, cytoplasm-ER membrane (3508)
   laurate_C12H24O2 [cytoplasm] <-> laurate_C12H24O2 [endoplasmic reticulum membrane]

2. myristate transport, cytoplasm-ER membrane (3509)
   myristate_C14H28O2 [cytoplasm] <-> myristate_C14H28O2 [endoplasmic reticulum membrane]

3. palmitate transport, cytoplasm-ER membrane (3510)
   palmitate_C16H32O2 [cytoplasm] <-> palmitate_C16H32O2 [endoplasmic reticulum membrane]

4. palmitoleate transport, cytoplasm-ER membrane (3511)
   palmitoleate_C16H30O2 [cytoplasm] <-> palmitoleate_C16H30O2 [endoplasmic reticulum membrane]

5. stearate transport, cytoplasm-ER membrane (3512)
   stearate_C18H36O2 [cytoplasm] <-> stearate_C18H36O2 [endoplasmic reticulum membrane]

6. oleate transport, cytoplasm-ER membrane (3513)
   oleate_C18H34O2 [cytoplasm] <-> oleate_C18H34O2 [endoplasmic reticulum membrane]

7. malonyl-CoA transport, cytoplasm-ER membrane (3514)
   malonyl-CoA_C24H38N7O19P3S [cytoplasm] <-> malonyl-CoA_C24H38N7O19P3S [endoplasmic reticulum membrane]

8. lauroyl-CoA transport, cytoplasm-ER membrane (3515)
   lauroyl-CoA_C33H58N7O17P3S [cytoplasm] <-> lauroyl-CoA_C33H58N7O17P3S [endoplasmic reticulum membrane]

9. myristoyl-CoA transport, cytoplasm-ER membrane (3516)
   myristoyl-CoA_C35H62N7O17P3S [cytoplasm] <-> myristoyl-CoA_C35H62N7O17P3S [endoplasmic reticulum membrane]

10. palmitoyl-CoA transport, cytoplasm-ER membrane (3517)
   palmitoyl-CoA_C37H66N7O17P3S [cytoplasm] <-> palmitoyl-CoA_C37H66N7O17P3S [endoplasmic reticulum membrane]

11. palmitoleoyl-CoA transport, cytoplasm-ER membrane (3518)
   palmitoleoyl-CoA_C37H64N7O17P3S [cytoplasm] <-> palmitoleoyl-CoA_C37H64N7O17P3S [endoplasmic reticulum membrane]

12. stearoyl-CoA transport, cytoplasm-ER membrane (3519)
   stearoyl-CoA_C39H70N7O17P3S [cytoplasm] <-> stearoyl-CoA_C39H70N7O17P3S [endoplasmic reticulum membrane]

13. oleoyl-CoA transport, cytoplasm-ER membrane (3520)
   oleoyl-CoA_C39H68N7O17P3S [cytoplasm] <-> oleoyl-CoA_C39H68N7O17P3S [endoplasmic reticulum membrane]

14. icosanoyl-CoA transport, cytoplasm-ER membrane (3521)
   icosanoyl-CoA [cytoplasm] <-> icosanoyl-CoA [endoplasmic reticulum membrane]

15. docosanoyl-CoA transport, cytoplasm-ER membrane (3522)
   docosanoyl-CoA_C43H78N7O17P3S [cytoplasm] <-> docosanoyl-CoA_C43H78N7O17P3S [endoplasmic reticulum membrane]

16. tetracosanoyl-CoA transport, cytoplasm-ER membrane (3523)
   tetracosanoyl-CoA_C45H82N7O17P3S [cytoplasm] <-> tetracosanoyl-CoA_C45H82N7O17P3S [endoplasmic reticulum membrane]

17. hexacosanoyl-CoA transport, cytoplasm-ER membrane (3524)
   hexacosanoyl-CoA_C47H86N7O17P3S [cytoplasm] <-> hexacosanoyl-CoA_C47H86N7O17P3S [endoplasmic reticulum membrane]

18. H+ transport, cytoplasm-ER membrane (3525)
   H+_p+1 [cytoplasm] <-> H+_p+1 [endoplasmic reticulum membrane]

19. H2O transport, cytoplasm-ER membrane (3526)
   H2O_H2O [cytoplasm] <-> H2O_H2O [endoplasmic reticulum membrane]

20. CO2 transport, cytoplasm-ER membrane (3527)
   carbon dioxide_CO2 [cytoplasm] <-> carbon dioxide_CO2 [endoplasmic reticulum membrane]

21. coenzyme A transport, cytoplasm-ER membrane (3528)
   coenzyme A_C21H36N7O16P3S [cytoplasm] <-> coenzyme A_C21H36N7O16P3S [endoplasmic reticulum membrane]

22. NADPH transport, cytoplasm-ER membrane (3529)
   NADPH_C21H30N7O17P3 [cytoplasm] <-> NADPH_C21H30N7O17P3 [endoplasmic reticulum membrane]

23. NADP(+) transport, cytoplasm-ER membrane (3530)
   NADP(+)_C21H28N7O17P3 [cytoplasm] <-> NADP(+)_C21H28N7O17P3 [endoplasmic reticulum membrane]

24. O2 transport, cytoplasm-ER membrane (3531)
   oxygen_O2 [cytoplasm] <-> oxygen_O2 [endoplasmic reticulum membrane]

25. NADH transport, cytoplasm-ER membrane (3532)
   NADH_C21H29N7O14P2 [cytoplasm] <-> NADH_C21H29N7O14P2 [endoplasmic reticulum membrane]

26. NAD transport, cytoplasm-ER membrane (3533)
   NAD_C21H27N7O14P2 [cytoplasm] <-> NAD_C21H27N7O14P2 [endoplasmic reticulum membrane]

27. glycerol 3-phosphate transport, cytoplasm-ER membrane (3534)
   glycerol 3-phosphate_C3H9O6P [cytoplasm] <-> glycerol 3-phosphate_C3H9O6P [endoplasmic reticulum membrane]

28. dihydroxyacetone phosphate transport, cytoplasm-ER membrane (3535)
   dihydroxyacetone phosphate_C3H5O6P [cytoplasm] <-> dihydroxyacetone phosphate_C3H5O6P [endoplasmic reticulum membrane]

29. diphosphate transport, cytoplasm-ER membrane (3536)
   diphosphate_H4O7P2 [cytoplasm] <-> diphosphate_H4O7P2 [endoplasmic reticulum membrane]

30. phosphate transport, cytoplasm-ER membrane (3537)
   phosphate_H3O4P [cytoplasm] <-> phosphate_H3O4P [endoplasmic reticulum membrane]

31. CTP transport, cytoplasm-ER membrane (3538)
   CTP_C9H16N3O14P3 [cytoplasm] <-> CTP_C9H16N3O14P3 [endoplasmic reticulum membrane]

32. CDP transport, cytoplasm-ER membrane (3539)
   CDP_C9H15N3O11P2 [cytoplasm] <-> CDP_C9H15N3O11P2 [endoplasmic reticulum membrane]

33. CMP transport, cytoplasm-ER membrane (3540)
   CMP_C9H14N3O8P [cytoplasm] <-> CMP_C9H14N3O8P [endoplasmic reticulum membrane]

34. CDP-ethanolamine transport, cytoplasm-ER membrane (3541)
   CDP-ethanolamine_C11H20N4O11P2 [cytoplasm] <-> CDP-ethanolamine_C11H20N4O11P2 [endoplasmic reticulum membrane]

35. CDP-choline transport, cytoplasm-ER membrane (3542)
   CDP-choline_C14H26N4O11P2 [cytoplasm] <-> CDP-choline_C14H26N4O11P2 [endoplasmic reticulum membrane]

36. ATP transport, cytoplasm-ER membrane (3543)
   ATP_C10H16N5O13P3 [cytoplasm] <-> ATP_C10H16N5O13P3 [endoplasmic reticulum membrane]

37. AMP transport, cytoplasm-ER membrane (3544)
   AMP_C10H14N5O7P [cytoplasm] <-> AMP_C10H14N5O7P [endoplasmic reticulum membrane]

38. L-serine transport, cytoplasm-ER membrane (3545)
   L-serine_C3H7NO3 [cytoplasm] <-> L-serine_C3H7NO3 [endoplasmic reticulum membrane]

39. myo-inositol transport, cytoplasm-ER membrane (3546)
   myo-inositol_C6H12O6 [cytoplasm] <-> myo-inositol_C6H12O6 [endoplasmic reticulum membrane]

40. S-adenosyl-L-methionine transport, cytoplasm-ER membrane (3547)
   S-adenosyl-L-methionine_C15H22N6O5S [cytoplasm] <-> S-adenosyl-L-methionine_C15H22N6O5S [endoplasmic reticulum membrane]

41. S-adenosyl-L-homocysteine transport, cytoplasm-ER membrane (3548)
   S-adenosyl-L-homocysteine_C14H20N6O5S [cytoplasm] <-> S-adenosyl-L-homocysteine_C14H20N6O5S [endoplasmic reticulum membrane]

42. episterol transport, cytoplasm-ER membrane (3549)
   episterol_C28H46O [cytoplasm] <-> episterol_C28H46O [endoplasmic reticulum membrane]

43. fecosterol transport, cytoplasm-ER membrane (3550)
   fecosterol_C28H46O [cytoplasm] <-> fecosterol_C28H46O [endoplasmic reticulum membrane]

44. lanosterol transport, cytoplasm-ER membrane (3551)
   lanosterol_C30H50O [cytoplasm] <-> lanosterol_C30H50O [endoplasmic reticulum membrane]

45. ergosterol transport, cytoplasm-ER membrane (3552)
   ergosterol_C28H44O [cytoplasm] <-> ergosterol_C28H44O [endoplasmic reticulum membrane]

46. zymosterol transport, cytoplasm-ER membrane (3553)
   zymosterol_C27H44O [cytoplasm] <-> zymosterol_C27H44O [endoplasmic reticulum membrane]

47. sn-glycero-3-phosphocholine transport, ER membrane-cytoplasm (3570)
   sn-glycero-3-phosphocholine_C8H21NO6P [endoplasmic reticulum membrane] <-> sn-glycero-3-phosphocholine_C8H21NO6P [cytoplasm]

48. phosphatidyl-L-serine transport, ER membrane-cytoplasm (3987)
   phosphatidyl-L-serine_C8H11NO10PR2 [endoplasmic reticulum membrane] <-> phosphatidyl-L-serine_C8H11NO10PR2 [cytoplasm]

49. phosphatidylcholine transport, ER membrane-cytoplasm (3996)
   phosphatidylcholine_C10H18NO8PR2 [endoplasmic reticulum membrane] <-> phosphatidylcholine_C10H18NO8PR2 [cytoplasm]

50. phosphatidylethanolamine transport, ER membrane-cytoplasm (4005)
   phosphatidylethanolamine_C7H12NO8PR2 [endoplasmic reticulum membrane] <-> phosphatidylethanolamine_C7H12NO8PR2 [cytoplasm]

51. triglyceride transport, ER membrane-cytoplasm (4038)
   triglyceride [endoplasmic reticulum membrane] <-> triglyceride [cytoplasm]

52. diglyceride transport, cytoplasm-ER membrane (3554g)
   diglyceride [cytoplasm] <-> diglyceride [endoplasmic reticulum membrane]

53. 1-phosphatidyl-1D-myo-inositol transport, cytoplasm-ER membrane (3562g)
   1-phosphatidyl-1D-myo-inositol [cytoplasm] <-> 1-phosphatidyl-1D-myo-inositol [endoplasmic reticulum membrane]

54. linoleoyl-CoA transport, cytoplasm-ER membrane (yli0018)
   linoleoyl-CoA_C39H66N7O17P3S [cytoplasm] <-> linoleoyl-CoA_C39H66N7O17P3S [endoplasmic reticulum membrane]